Fragile X syndrome (part 2 of 2)
Organism: Homo sapiens. WikiPathways WP4549.
Classified as: fragile X syndrome; brain disease pathway; neuron; disease pathway; autism spectrum disorder

- GPHN: Gephyrin is involved in GABA receptor clustering in the cortex. Gephyrin is a neuronal assembly protein that anchors inhibitory neurotransmitter receptors, such as GABA receptors, to the postsynaptic cytoskeleton.
- CAMK4: CAMK4 or CAMKIV
- AKAP5: A-kinase anchor protein 5 (AKAP5) anchors protein kinase A (PKA) at the PSD by directly interacting with PSD-95. This interaction is important for NMDAR-dependant AMPAR endocytosis and LTD.
- GABRG2: GABA rceeptor subunit γ
- ARHGAP32: Rho GTPase activating protein 32 (ARHGAP32) is a neuron-associated GAP that may regulate dendritic spine morphology and strength through modulation of Rho GTPase activity.
- GABRA1: GABA receptor subunit α
- PTPN5: Tyrosine-protein phosphatase non-receptor type 5 (STEP) is involves to regulate AMPAR trafficking and negatively regulates AMPAR surface expression thereby contributing to mGluR-LTD. STEP promotes LTD by stimulating synaptic weakening by dephosphorylation of ERK1/2 and subunits of NDMA and AMPA receptors. STEP has been shown to promote NMDA internalization.
- DNM1: "Dynamin-1" originally
- DICER1: DICER, is an endonuclease, which cleaves double stranded RNA (dsRNA) into short single stranded RNA called miRNA and tehreby faciliates the activation of RISC
- PICK1: Protein Interacting with Kinase C 1 (PICK1)
- GRIN2B: N-methyl-D-aspartate (NMDA)-type glutamate receptors (NMDAR) are ionotropic receptors activated by glutamate. NMDAR activation allows Ca2+ influx leading to NMDAR-dependant LTP and LTD. NMDA receptors contribute to dendritic structure and thus, can have impact on neuronal firing.
- GABRB2: GABA receptor subunit β
- PPP1CA: PP1 had 4 isomforms, however, in this pathway, only one (gene PPP1CA) has been used since literature did not specify which isoform is involved in this specific case.
- CAMK2B: CAMKII catalyzes the phosphorylation of AMPAR an
- FMR1: FMR1 gene product, called fragile mental retardation protein (FMRP) is a major regulator of mGluR-dependant protein synthesis and synaptic plasticity in hippocampus and cerebellum. It functions as a translational regulator of certain target mRNAs, is involved in denrite and axon developent as well as in learning and memory.
- MAP1B: Microtubule-associated protein 1B (MAP1B) is involved in mcirotubule assembly and neurogenesis. MAP1b is involved in the regulation of the morphology of dendritic spines in glutamatergic synapses. Furthermore, MAP1b is a negative regulator of AMPAR surface expression thereby contributing to mGluR-LTD.
- CYFIP1: CYFIP1 interacts with FMRP and with translation initiation factor eIF4E
- ARC: Activity-regulated cytoskeleton-associated protein (ARC) is a key regulator of synaptic plasticity. It is required for protein synthesis-dependent LTP and LTD as well as for the formation of long-term memory. ARC regulates synaptic plasticity by promoting endocytosis of AMPA receptors AMPAR and thus, LTD.
- SOS1: SOS, a guanine-associated echange factor (GEF), activates Ras by inducing the exchange of GTDP by GTP. This positively regulates Ras signalling.
- NF1: NF1 functions as a guanine exchange factors (GEF), stimulating the conversion of GTP-bound RAS into GDP-bound RAS and tehreby negatively regulating the MEK-ERK-Mnk1 pathway.
- CAMK2A: calcium/calmodulin dependent protein kinase II alpha (CAMKIIα) is expressed at synapses where its translation is negatively regulated by FMRP. CAMKIIα is a key determinant for AMPAR internalization and thus LTD. The protein kinase mediates AMPAR internalization through phosphorylation of AMPAR subunits. CAMKIIα is involved in synaptic plasticity, neurotransmitter release and LTP.
- HOMER1: Long homer variant
- DLGAP3: SAP90/PSD-95-associated protein 3 (SAPAP3) plays a role in the organization of synapses and neuronal cell signaling and is negatively regulated by FMRP. SAPAP3 is a postsynaptic scaffolding protein which is associated with PSD-95 and localized in dendrites. SAPAP3 plays an improtant role in maturation of synapses
- SHANK1: Shank, an adapter protein in the PSD of excitatory synapses, is necessary for the structural and functional integrity of dendritic spines and synaptic junction.
- GRIN2B: Glutamate receptor ionotropic, NMDA 2B (GluN2B) is a subunit of the NMDAR receptor which is negatively regulated by FMRP.
- CPT1A: CPT1A encodes the hepatic enzyme carnitine palmitoyltransferase 1A. The enzyme is responsible for fatty acid oxidation within the mitochondria, it connects carnitine to long-chain fatty acids thereby enabling the crossing of the fatty acid into the inner membrane of mitochondria. FMRP negatively regulates CPT1A and thus lipid metabolism.
- SLC16A1: Monocarboxylate transporter 1 (MCT1) is a proton coupled monocarboxylate transporter which function is to catalyse the rapid transport of many monocarboxylates across the plasma membrane.
- ALDH3A2: Fatty aldehyde dehydrogenase (ALDH3A2) catalyzes the oxidation of long-chain aliphatic aldehydes to fatty acids. ALDH3A2 has shown to be essential for the detoxification of aldehydes generated by alcohol metabolism and lipid peroxidation.
- ABCD3: ABCD3, a peroxisomal membrane protein, is involved in the transport of branched chain acyl-CoA into peroxisomes. ABCD3 is a fatty acid (FA) transporter protein.
- TECR: Very-long-chain enoyl-CoA reductase (TECR) is responsible to catalyze the last of the four reactions of the long-chain fatty acids elongation cycle.
- GRIA1: α-amino-3-hydroxy-5-methyl-4-isoxazolepropionic acid receptors (AMPAR) are ionotropic glutamate transmembrane receptors that mediate the majority of fast excitatory transmission in the central nervous system (CNS).
- GRIA1: AMPAR subunit GuA1
- GRIA2: AMPAR subunit GluA2
- SH3GL1: Endophoilin 2
- DNM2: Dynamin is a large GTPase modulating release of endosomes from the membrane by pinching off and fissioning the membrane.
- EIF4EBP2: Phosphorylated 4E-BP cannot bind to eIF4E anymore, this means that its inhibitory effect on translation is repressed
- MECP2: Methyl-CpG-binding protein 2 (MECP2) is a nuclear protein that is capable of binding to methylated DNA. It is essential for nerve cell functionality.
- EPHA4: Ephrin type-A receptor 4 (EPHA4) is a receptor tyrosine kinase binding tp ephrin ligands. EPHA4 is has a function in the development of the nervous system.
- GRIN2A: NMDA receptor subunit 2 A
- CDKN2A: Cyclin-dependent kinase inhibitor 2A (CDKC2A)
- APP: Amyloid-beta precursor protein (APP), large membrane-spanning glycoprotein, is implicated in neurogenesis and synapse formation. It is mainly expressed in synapses. APP is suspected to contribute to altered mGluR-LTD.
- GRIN2B: N-methyl-D-aspartate (NMDA)-type glutamate receptors (NMDAR) are ionotropic receptors activated by glutamate. NMDAR activation allows Ca2+ influx leading to NMDAR-dependant LTP and LTD
- CLTC: Clathrin mediates the endocytosis of NMDAR by binding to AP-2
- PTEN: PTEN is enhanced by FMRP and negatively regulates GABA A receptor subunits, this way PTEN has a protective role in reducing GABA A deficiency-indiced incidence of seizures
- PTEN RNA: PTEN is enhanced by FMRP and negatively regulates GABA A receptor subunits, this way PTEN has a protective role in reducing GABA A deficiency-indiced incidence of seizures
- DUSP3: Also referred to as VHR, a ERK specific phosphatase
- EEF1A1: Eukarytic translation elongation factor (EF1α)
- HCN1: Potassium/sodium hyperpolarization-activated cyclic nucleotide-gated channel 1 (HCN1)
- PRKCA: Protein Kinase C
- PRKCA: mGluR activation leads to activation of the PLC pathway which induces release of Ca2+ and PKC. PKC will phohsphorylate and activate RAF1 and tehereby activate RAF1 and thus the ERK pathway
- RAP1GAP: RAP1 is phsohprylated and activated by PKA and in turn stimulates the activation of B-Raf, thus leading to the activation of the ERK pathway
- EPS8L1: Epidermal growth factor receptor pathway substrate 8-related protein 1 (EPS8L1) is an FMRP target and important for teh remodelling of actin in response to EGF stimulation. EPS8L1 gene product EPS8 is needed for normal spine morphology, synaptic plasticity, and memory formation. EPS8 has been shown to be downregulated in autism, since it's a binding partner of FMRP, it is likely that it is also downregulated in FXS.
Literature for components:
- FYN: PMID 9839441
- HOMER1: PMID 22267161
- [PI3K-Akt-mTOR pathway]: PMID 22483044
- DLG4: PMID 23641197, 18215622
- [MEK-ERK-Mnk1 pathway]: PMID 22483044
- γ-aminobutyric acid: PMID 11837891
- AKAP5: PMID 23576886
- PTPN5: PMID 20188650, 22405502
- DICER1: PMID 28473628
- GRIN2B: PMID 22510460, 30705620
- FMR1: PMID 20188650
- MAP1B: PMID 20188650
- CYFIP1: PMID 28183735
- ARC: PMID 27257628
- SOS1: PMID 17084704
- NF1: PMID 25781681
- CAMK2A: PMID 16908410, 25729352
- DLGAP3: PMID 20457613
- GRIN2B: PMID 24533017
- CPT1A: PMID 30686771
- SLC16A1: PMID 30686771
- ALDH3A2: PMID 30686771
- ABCD3: PMID 27766264
- GRIA1: PMID 23576886
- DNM2: PMID 17088211
- EIF4EBP2: PMID 9472019
- APP: PMID 27573877, 17298186
- GRIN2B: PMID 22510460
- CLTC: PMID 17644144
- PTEN: PMID 24044036
- PTEN RNA: PMID 24044036
- DUSP3: PMID 18332424
- RAP1GAP: PMID 30447757, 17496911
References:
- Xing Liu et al. (2014) NMDA Receptor-Dependent LTD Is Required for Consolidation But Not Acquisition of Fear Memory The Journal of Neurosicence. PMID 24966374
- Yang T et al. (2016) Synaptic Plasticity, a Prominent Contributor to the Anxiety in Fragile X Syndrome. Neural Plast. PMID 27239350
- Leboucher A et al. (2019) The translational regulator FMRP controls lipid and glucose metabolism in mice and humans. Mol Metab. PMID 30686771
- Narayanan U et al. (2008) S6K1 phosphorylates and regulates fragile X mental retardation protein (FMRP) with the neuronal protein synthesis-dependent mammalian target of rapamycin (mTOR) signaling cascade. J Biol Chem. PMID 18474609
- Bhakar AL et al. (2012) The pathophysiology of fragile X (and what it teaches us about synapses). Annu Rev Neurosci. PMID 22483044
- Hayashi MK et al. (2009) The postsynaptic density proteins Homer and Shank form a polymeric network structure. Cell. PMID 19345194
- Luo J et al. (2003) Targeting the PI3K-Akt pathway in human cancer: rationale and promise. Cancer Cell. PMID 14585353
- Denise Cook et al. (2010) Fragile X Mental Retardation Protein: Regulator of Specific mRNAs or Master Regulator of Global Translation? Google Scholar. PMID 20505079
- Gingras AC et al. (1998) 4E-BP1, a repressor of mRNA translation, is phosphorylated and inactivated by the Akt(PKB) signaling pathway. Genes Dev. PMID 9472019
- Lai MM et al. (1999) The calcineurin-dynamin 1 complex as a calcium sensor for synaptic vesicle endocytosis. J Biol Chem. PMID 10473536
- Bear MF et al. (2004) The mGluR theory of fragile X mental retardation. Trends Neurosci. PMID 15219735
- Kang SJ et al. (2016) Metabotropic glutamate receptor dependent long-term depression in the cortex. Korean J Physiol Pharmacol. PMID 27847432
- Guo W et al. (2015) Elevated CaMKIIα and Hyperphosphorylation of Homer Mediate Circuit Dysfunction in a Fragile X Syndrome Mouse Model. Cell Rep. PMID 26670047
- Yun SH et al. (2011) Fragile X mice: reduced long-term potentiation and N-Methyl-D-Aspartate receptor-mediated neurotransmission in dentate gyrus. J Neurosci Res. PMID 21162125
- Jacinto E et al. (2003) Tor signalling in bugs, brain and brawn. Nat Rev Mol Cell Biol. PMID 12563289
- Kong, Sek Won et al. (2014) Divergent dysregulation of gene expression in murine models of fragile X syndrome and tuberous sclerosis https://doi.org/10.1186/2040-2392-5-16. DOI 10.1186/2040-2392-5-16
- Borrie SC et al. (2017) Cognitive Dysfunctions in Intellectual Disabilities: The Contributions of the Ras-MAPK and PI3K-AKT-mTOR Pathways. Annu Rev Genomics Hum Genet. PMID 28859574
- Sethna F et al. (2014) From FMRP function to potential therapies for fragile X syndrome. Neurochem Res. PMID 24346713
- Li Y et al. (2014) FMRP regulates miR196a-mediated repression of HOXB8 via interaction with the AGO2 MID domain. Mol Biosyst. PMID 24727796
- Boykevisch S et al. (2006) Regulation of ras signaling dynamics by Sos-mediated positive feedback. Curr Biol. PMID 17084704
- Hennig A et al. (2015) Ras activation revisited: role of GEF and GAP systems. Biol Chem. PMID 25781681
- Hu X et al. (2009) Src kinase up-regulates the ERK cascade through inactivation of protein phosphatase 2A following cerebral ischemia. BMC Neurosci. PMID 19602257
- Bagni C et al. (2012) Fragile X syndrome: causes, diagnosis, mechanisms, and therapeutics. J Clin Invest. PMID 23202739
- Lüscher C et al. (2012) NMDA receptor-dependent long-term potentiation and long-term depression (LTP/LTD). Cold Spring Harb Perspect Biol. PMID 22510460
- Liu B et al. (2013) Regulation of GABAA receptors by fragile X mental retardation protein. Int J Physiol Pathophysiol Pharmacol. PMID 24044036
- Ishizuka A et al. (2002) A Drosophila fragile X protein interacts with components of RNAi and ribosomal proteins. Genes Dev. PMID 12368261
- Robert Malenka (2010) Intercellular Communication in the Nervous System Google Books. ISBN 9780123750723
- Wang H et al. (2009) Ca2+/calmodulin-dependent protein kinase IV links group I metabotropic glutamate receptors to fragile X mental retardation protein in cingulate cortex. J Biol Chem. PMID 19436069
- Kim SH et al. (2008) Aberrant early-phase ERK inactivation impedes neuronal function in fragile X syndrome. Proc Natl Acad Sci U S A. PMID 18332424
- Michael R. Santoro et al. (2012) Molecular Mechanisms of Fragile X Syndrome: A Twenty-Year Perspective Google Scholar. PMID 22017584
- Wang H et al. (2010) Roles of fragile X mental retardation protein in dopaminergic stimulation-induced synapse-associated protein synthesis and subsequent alpha-amino-3-hydroxyl-5-methyl-4-isoxazole-4-propionate (AMPA) receptor internalization. J Biol Chem. PMID 20457613
- Kawaguchi K et al. (2016) ABC Transporter Subfamily D: Distinct Differences in Behavior between ABCD1-3 and ABCD4 in Subcellular Localization, Function, and Human Disease. Biomed Res Int. PMID 27766264
- Porter K et al. (2005) Differential expression of two NMDA receptor interacting proteins, PSD-95 and SynGAP during mouse development. Eur J Neurosci. PMID 15673435
- LF Reichard (2006) Neurotrophin-regulated signalling pathways Philos Trans R Soc Lond B Biol Sci. PMID 16939974
- Ronesi JA et al. (2008) Homer interactions are necessary for metabotropic glutamate receptor-induced long-term depression and translational activation. J Neurosci. PMID 18184796
- Watanabe M et al. (2002) GABA and GABA receptors in the central nervous system and other organs. Int Rev Cytol. PMID 11837891
- Hanley JG (2018) The Regulation of AMPA Receptor Endocytosis by Dynamic Protein-Protein Interactions. Front Cell Neurosci. PMID 30364226
- Plotnikov A et al. (2011) The MAPK cascades: signaling components, nuclear roles and mechanisms of nuclear translocation. Biochim Biophys Acta. PMID 21167873
- Ye K et al. (2004) PIKE GTPase: a novel mediator of phosphoinositide signaling. J Cell Sci. PMID 14676271
- Song MS et al. (2017) Molecular mechanisms of Dicer: endonuclease and enzymatic activity. Biochem J. PMID 28473628
- Lüscher C et al. (2010) Group 1 mGluR-dependent synaptic long-term depression: mechanisms and implications for circuitry and disease. Neuron. PMID 20188650
- Katarzyna Switona et al. (2017) Molecular Neurobiology of mTOR Google Scholar. PMID 27889578
- Xu W et al. (2008) Molecular dissociation of the role of PSD-95 in regulating synaptic strength and LTD. Neuron. PMID 18215622
- Weerasak Chonchaiya et al. (2010) Fragile X: A Family of Disorders doi:10.1016/j.yapd.2009.08.008. PMID 19968948
- Karsten Schmidt (2004) Analysis of the Structure and Function of Protein Phosphatase 2A http://edoc.unibas.ch/diss/DissB_6695; Institutional Repository of the University of Basel. DOI 10.5451/unibas-003209151
- DaSilva LL et al. (2016) Activity-Regulated Cytoskeleton-Associated Protein Controls AMPAR Endocytosis through a Direct Interaction with Clathrin-Adaptor Protein 2. eNeuro. PMID 27257628
- Sabiha Abekhoukh et al. (2017) New insights into the regulatory function of CYFIP1 in the context of WAVE- and FMRP-containing complexes Google Scholar. PMID 28183735
- Z G Goldsmith et al. (2007) G Protein regulation of MAPK networks Nature. PMID 17496911
- Joseph Vithayathil et al. (2018) ERK/MAPK signaling and autism spectrum disorders ScienceDirect. PMID 30447757
- Çaku A et al. (2017) New insights of altered lipid profile in Fragile X Syndrome. PLoS One. PMID 28334053
- Lu W et al. (2005) PICK1 interacts with ABP/GRIP to regulate AMPA receptor trafficking. Neuron. PMID 16055064
- Goebel-Goody SM et al. (2012) Genetic manipulation of STEP reverses behavioral abnormalities in a fragile X syndrome mouse model. Genes Brain Behav. PMID 22405502
- Henley JM et al. (2013) AMPA receptor trafficking and the mechanisms underlying synaptic plasticity and cognitive aging. Dialogues Clin Neurosci. PMID 23576886
- Kelley DJ et al. (2007) The cyclic AMP cascade is altered in the fragile X nervous system. PLoS One. PMID 17895972
- Chowdhury S et al. (2006) Arc/Arg3.1 interacts with the endocytic machinery to regulate AMPA receptor trafficking. Neuron. PMID 17088211
- Westmark CJ (2013) FMRP: a triple threat to PSD-95. Front Cell Neurosci. PMID 23641197
- Kim SW et al. (2014) Activity-dependent alterations in the sensitivity to BDNF-TrkB signaling may promote excessive dendritic arborization and spinogenesis in fragile X syndrome in order to compensate for compromised postsynaptic activity. Med Hypotheses. PMID 25113167
- Gao F et al. (2018) Impaired GABA Neural Circuits Are Critical for Fragile X Syndrome. Neural Plast. PMID 30402088
- Robert B. Denman (2011) Modeling Fragile X Syndrome Springer Books. ISBN 9783642216497
- Westmark CJ et al. (2016) Novel roles of amyloid-beta precursor protein metabolites in fragile X syndrome and autism. Mol Psychiatry. PMID 27573877
- Hayashi MK et al. (2009) The postsynaptic density proteins Homer and Shank form a polymericnetwork structure. Cell. PMID 19345194
- Yoshii A et al. (2010) Postsynaptic BDNF-TrkB signaling in synapse maturation, plasticity, and disease. Dev Neurobiol. PMID 20186705
- Marko Kaksonen et al. (2018) Mechanisms of clathrin-mediated endocytosis Nature. PMID 29410531
- Resh MD (1998) Fyn, a Src family tyrosine kinase. Int J Biochem Cell Biol. PMID 9839441
- Zhang L et al. (2010) Enhanced endocannabinoid signaling elevates neuronal excitability in fragile X syndrome. J Neurosci. PMID 20410124
- Uzunova G et al. (2014) The role of ionotropic glutamate receptors in childhood neurodevelopmental disorders: autism spectrum disorders and fragile x syndrome. Curr Neuropharmacol. PMID 24533017
- Chen BS et al. (2007) Regulation of NMDA receptors by phosphorylation. Neuropharmacology. PMID 17644144
- Ronesi JA et al. (2012) Disrupted Homer scaffolds mediate abnormal mGluR5 function in a mouse model of fragile X syndrome. Nat Neurosci. PMID 22267161
- Paradee W et al. (1999) Fragile X mouse: strain effects of knockout phenotype and evidence suggesting deficient amygdala function. Neuroscience. PMID 10613508
- Westmark CJ et al. (2007) FMRP mediates mGluR5-dependent translation of amyloid precursor protein. PLoS Biol. PMID 17298186
- Ceman S et al. (2003) Phosphorylation influences the translation state of FMRP-associated polyribosomes. Hum Mol Genet. PMID 14570712
- Delghandi MP et al. (2005) The cAMP signalling pathway activates CREB through PKA, p38 and MSK1 in NIH 3T3 cells. Cell Signal. PMID 16125054
- Yau SY et al. (2018) Fragile-X Syndrome Is Associated With NMDA Receptor Hypofunction and Reduced Dendritic Complexity in Mature Dentate Granule Cells. Front Mol Neurosci. PMID 30705620
- Avruch J et al. (2001) Ras activation of the Raf kinase: tyrosine kinase recruitment of the MAP kinase cascade. Recent Prog Horm Res. PMID 11237210
- Hou L et al. (2006) Dynamic translational and proteasomal regulation of fragile X mental retardation protein controls mGluR-dependent long-term depression. Neuron. PMID 16908410
- Hansen Wang (2015) Fragile X mental retardation protein: from autism to neurodegenerative disease Frontiersin. PMID 25729352
- Huber KM et al. (2015) Dysregulation of Mammalian Target of Rapamycin Signaling in Mouse Models of Autism. J Neurosci. PMID 26468183